A compound

## Properties
- Formula: C12H21N4O5S
- Exact mass: 333.1233
- Mol weight: 333.39

## Reactions
- Hercynine + L-Cysteine + Oxygen <=> this compound + H2O (R11014, EC 1.21.3.10)
- gamma-L-Glutamyl-S-(hercyn-2-yl)-L-cysteine S-oxide + H2O <=> this compound + L-Glutamate (R11021, EC 3.5.1.118)
- this compound + Reduced acceptor <=> Ergothioneine + Pyruvate + Ammonia + Acceptor (R11023, EC 4.4.1.36)
- this compound + H2O <=> 2-(Hydroxysulfanyl)hercynine + Pyruvate + Ammonia (R11864, EC 4.4.1.36)

## Pathways
- Histidine metabolism (map00340)
- Metabolic pathways (map01100)
- Biosynthesis of secondary metabolites (map01110)

Name of this compound: S-(Hercyn-2-yl)-L-cysteine S-oxide
KEGG compound C20994

## Cross-references
- PubChem: 254741452
- PDB-CCD: 8VV[PDBj]
